Pathway figure: Prognostic and immune infiltration signatures of proteasome 26S subunit, non-ATPase (PSMD) family genes in breast cancer patients
Paper: Prognostic and immune infiltration signatures of proteasome 26S subunit, non-ATPase (PSMD) family genes in breast cancer patients. Do Thi Minh Xuan, et al. Aging (Albany NY). 2021 Nov 30;13(22):24882-24913. PMC8660617, F9
Candidate Homo sapiens genes, from OCR of the figure and alias matching: APC, ATR, ATM, BRCA2, PTEN, RASSF1, BUB1, CDK1, BUB3, CDC20, PLK1, SKP2, PART1, CDK2, CDC25A, CDC6

Caption: Cell cycle-related networks correlated with the 26S proteasome delta subunit, non-ATPase 1 (PSMD1) family gene in breast cancer (BRCA). MetaCore pathway analysis of biological processes revealed that pathways related to "Cell cycle_Role of APC in cell cycle regulation" were correlated with BRCA development.
